Biosynthesis and signal transduction pathway of ABA
Integrating Transcriptomics and Metabolomics to Comprehensively Analyze Phytohormone Regulatory Mechanisms in Rhododendron chrysanthum Pall. Under UV-B Radiation. Wang Yu, et al. Int J Mol Sci. 2025 Feb;26(4). PMC11855671, F2

Biosynthesis and signal transduction pathway of ABA. CrtZ, beta-carotene 3-hydroxylase; ZEP, zeaxanthin epoxidase; PYL, pyrooxalate 1-like; PP2C, 2C protein phosphatase; SnRK, serine/threonine protein kinase. The heat map represents the expression profile of DEGs. Green represents down-regulation and red represents up-regulation. This point indicates the change in compound content in R. chrysanthum under UV-B radiation, with red dots being up-regulated and green dots being down-regulated
